GAD1 (Homo sapiens): relations recorded in KEGG
The pairs below are inferred automatically from reactions and complexes. Any citations are for those, not for the pair itself.

GAD1 catalyses a step that follows the step catalysed by CARNS1; GGH; OPLAH [PMID 1924293, 8088791, 9516961, 9751079, 10673368, 14691540 and 3 more].